integrin
Organism: Homo sapiens
Source: Almen2009, functional category of intercellular communication
Parent category: matrix adhesion

Members (20):
1. ITGA1, ITGA10, ITGA11, ITGA2, ITGA2B, ITGA3, ITGA5, ITGA6, ITGA7, ITGA8, ITGA9, ITGAL, ITGAV, ITGB1, ITGB2, ITGB3, ITGB4, ITGB6, ITGB7, ITGB8